glucosyl-glucosyl-galactosyl-glucosyl-inner core oligosaccharide lipid A (cpd15477) in ModelSEED biochemistry

formula C169H291N2O94P4, charge -11, mass 3979.0; SMILES CCCCCCCCCCCCCC(=O)O[C@H](CCCCCCCCCCC)CC(=O)O[C@@H]1[C@@H](NC(=O)C[C@@H](CCCCCCCCCCC)OC(=O)CCCCCCCCCCC)[C@H](OC[C@H]2O[C@H](OP(=O)([O-])[O-])[C@H](NC(=O)C[C@H](O)CCCCCCCCCCC)[C@@H](OC(=O)C[C@H](O)CCCCCCCCCCC)[C@@H]2O)O[C@H](CO[C@]2(C(=O)[O-])C[C@@H](O[C@]3(C(=O)[O-])C[C@@H](O[C@]4(C(=O)[O-])C[C@@H](O)[C@@H](O[C@@H]5O[C@@H](C)[C@H](O)[C@@H](O)[C@H]5O)[C@@H]([C@H](O)CO)O4)[C@@H](O)[C@@H]([C@H](O)CO)O3)[C@@H](O[C@H]3O[C@H]([C@H](O)CO)[C@@H](OP(=O)([O-])[O-])[C@H](O[C@@H]4O[C@H]([C@H](O)CO[C@H]5O[C@H]([C@@H](O)CO)[C@@H](O)[C@H](O)[C@@H]5O)[C@@H](OP(=O)([O-])[O-])[C@H](O[C@@H]5O[C@H](CO[C@@H]6O[C@H](CO)[C@H](O)[C@H](O)[C@H]6O)[C@@H](O)[C@H](O[C@@H]6O[C@H](CO)[C@@H](O)[C@H](O)[C@H]6O[C@@H]6O[C@H](CO)[C@@H](O)[C@H](O)[C@H]6O)[C@H]5O)[C@@H]4O)[C@@H]3O)[C@@H]([C@H](O)CO)O2)[C@H]1OP(=O)([O-])[O-]; InChIKey UEXAUCWUYXEMND-VPWIFIFJSA-C

MetaCyc CPD0-2259; BiGG gggagicolipa

Formed in:
- UDP-glucose + glucosyl-galactosyl-glucosyl-inner core oligosaccharide lipid A <=> UDP + H+ + glucosyl-glucosyl-galactosyl-glucosyl-inner core oligosaccharide lipid A (rxn08620)
Consumed in:
- ADP-L-glycero-D-manno-heptose + glucosyl-glucosyl-galactosyl-glucosyl-inner core oligosaccharide lipid A <=> ADP + H+ + core oligosaccharide lipid A (rxn08713)